# probable serine protease (PA3535); also called eprS

Organism: Pseudomonas aeruginosa PAO1
Location: Outer Membrane
General function: proteolysis
Specific function: serine-type endopeptidase activity

## Reactions
a protein + H2O => a peptide
Water + POLYPEPTIDE => POLYPEPTIDE

## Gene Ontology
Component: outer membrane
Function: serine-type endopeptidase activity
Process: proteolysis